A compound

[Properties]
  Formula: C10H16O2
  Exact mass: 168.1150
  Mol weight: 168.23

The compound described above: Lilac aldehyde
KEGG compound C08498

[Cross-references]
  CAS: 81967-88-6
  PubChem: 10691
  ChEBI: 27733
  KNApSAcK: C00001316
  NIKKAJI: J501.066G
